Reaction: NADH (MNXM10) + (2E,8Z,11Z,14Z)-eicosatetraenoyl-CoA (MNXM165187) + H(+) (MNXM1) = (8Z,11Z,14Z)-eicosatrienoyl-CoA (MNXM1104037) + NAD(+) (MNXM8)
Mass and charge balanced.
Compounds:
- NADH (MNXM10; chebi:57945), C21H27N7O14P2, charge -2, SMILES NC(=O)C1=CN([C@@H]2O[C@H](COP(=O)([O-])OP(=O)([O-])OC[C@H]3O[C@@H](N4C=NC5=C4N=CN=C5N)[C@H](O)[C@@H]3O)[C@@H](O)[C@H]2O)C=CC1
- (2E,8Z,11Z,14Z)-eicosatetraenoyl-CoA (MNXM165187; chebi:76412), C41H62N7O17P3S, charge -4, SMILES CCCCC/C=C\C/C=C\C/C=C\CCCC/C=C/C(=O)SCCNC(=O)CCNC(=O)[C@H](O)C(C)(C)COP(=O)([O-])OP(=O)([O-])OC[C@H]1O[C@@H](N2C=NC3=C2N=CN=C3N)[C@H](O)[C@@H]1OP(=O)([O-])[O-]
- H(+) (MNXM1; mnx:PROTON), H, charge 1, SMILES [H+]
- (8Z,11Z,14Z)-eicosatrienoyl-CoA (MNXM1104037; chebi:74264), C41H64N7O17P3S, charge -4, SMILES CCCCC/C=C\C/C=C\C/C=C\CCCCCCC(=O)SCCNC(=O)CCNC(=O)[C@H](O)C(C)(C)COP(=O)([O-])OP(=O)([O-])OC[C@H]1O[C@@H](N2C=NC3=C2N=CN=C3N)[C@H](O)[C@@H]1OP(=O)([O-])[O-]
- NAD(+) (MNXM8; chebi:57540), C21H26N7O14P2, charge -1, SMILES NC(=O)C1=CC=C[N+]([C@@H]2O[C@H](COP(=O)([O-])OP(=O)([O-])OC[C@H]3O[C@@H](N4C=NC5=C4N=CN=C5N)[C@H](O)[C@@H]3O)[C@@H](O)[C@H]2O)=C1

The same reaction in each source database:
- MetaCyc: (2E,8Z,11Z,14Z)-icosatetraenoyl-CoA + NADH + H+ => dihomo gamma-linolenoyl-CoA + NAD+
- ModelSEED: NADH + H+ + dihomo gamma-linolenoyl-2-enoyl-CoA = NAD + 8,11,14-Icosatrienoyl-CoA

Names: very-long-chain enoyl-CoA reductase
EC numbers: 1.3.1.93 (very-long-chain enoyl-CoA reductase)
Source identifiers: MetaCyc RXN-12971, ModelSEED rxn46632
MetaNetX MNXR117828
